Organism: Saccharomyces cerevisiae S288C
Location: Golgi apparatus membrane; Multi-pass membrane protein
General function: Involved in transport
Specific function: Required for polyamine transport. Transports putrescine effectively and spermidine less effectively

Metabolites
Putrescine; Spermidine

Gene Ontology
Component: cell part; membrane; membrane part; intrinsic to membrane; integral to membrane
Function: transporter activity; transmembrane transporter activity; active transmembrane transporter activity; amine transmembrane transporter activity; amino acid transmembrane transporter activity
Process: transmembrane transport; establishment of localization; transport; amine transport; amino acid transport

References
PMID 8091858, PMID 8196765, PMID 12872131, PMID 15668236, PMID 16847258, PMID 18407956

Protein: Polyamine transporter TPO5 (TPO5, YKL174C, UniProt P36029)